MNXR189457: N-methyl-L-glutamate:acceptor oxidoreductase (demethylating)

Reaction: AH2 + formaldehyde + L-glutamate = N-methyl-L-glutamate + A + H2O
Not balanced or not checked.
Compounds:
- AH2 (MNXM1102421; seedM:cpd11610)
- formaldehyde (MNXM1364673; chebi:16842), CH2O, charge 0, SMILES [H]C([H])=O
- L-glutamate (MNXM741173; chebi:29985), C5H8NO4, charge -1, SMILES [NH3+][C@@H](CCC(=O)[O-])C(=O)[O-]
- N-methyl-L-glutamate (MNXM2141; chebi:29083), C6H10NO4, charge -1, SMILES C[NH2+][C@@H](CCC(=O)[O-])C(=O)[O-]
- A (MNXM35; chebi:13193), H4*, charge 0, SMILES [H][*]([H])([H])[H]
- H2O (WATER; mnx:WATER), H2O, charge 0, SMILES [H]O[H]
EC numbers: 1.5.99.5 (methylglutamate dehydrogenase)

The same reaction in each source database:
- ModelSEED rxn05869 (N-methyl-L-glutamate:acceptor oxidoreductase (demethylating); N-Methyl-L-glutamate:(acceptor) oxidoreductase (demethylating); R00609): H2O + N-Methyl-L-glutamate + A = L-Glutamate + Formaldehyde + AH2
